Caption: The Listeria monocytogenes lipoate-scavenging pathway. Lpa denotes a lipoamidase activity encoded by an unknown gene(s) that cleaves lipoate from host proteins or peptides (). This bacterium encodes two lipoate ligases, but only LplA1 functions during invasion of the host in pathogenesis (). This is probably due to its more efficient utilization of lipoate (). LplA1 is largely specific for modification of the H protein of the glycine cleavage system. Following attachment to GcvH, the lipoate can be transferred to the 2-oxoacid dehydrogenases. The transfer reaction has been shown to be reversible ().
Paper: Assembly of Lipoic Acid on Its Cognate Enzymes: an Extraordinary and Essential Biosynthetic Pathway. John E. Cronan. Microbiol Mol Biol Rev. 2016 Jun;80(2):429-450. PMC4867368, F13
Pathway figure: The Listeria monocytogenes lipoate-scavenging pathway
